Isoprenoid biosynthesis new

Organism: Plasmodium falciparum 3D7
Source: Malaria Parasite Metabolic Pathways (MPMP)

Proteins in the map:
- PF3D7_0530200: phosphoenolpyruvate/phosphate translocator, PPT

Category: Biochemistry > Cofactors & Other Substances
